Tryptophan metabolic pathway
Tryptophan Indole Derivatives: Key Players in Type 2 Diabetes Mellitus. Yingli Wu, et al. Diabetes Metab Syndr Obes. 2025;18(NA). PMC12083488, F1

Tryptophan metabolic pathway.Tryptophan binds to AHR and PXR, resulting in conformational changes that promote the release of HSP90. This receptor is readily nucleated, facilitating the formation of heterodimers and co-regulating the expression of downstream target genes, which contributes to the development of T2DM. Created in BioRender. Wu, Y. (2024) https://BioRender.com/m65p141

Possible Homo sapiens genes, matched automatically to the figure's text: AHR, ARNT, AHRR
